HELLS: pathway-derived functional interactions
Reactome functional interaction network. Organism: Homo sapiens.

- HELLS acts on [catalysis, same complex, shared input] TCF7L1, TCF7L2.
- HELLS acts on [catalysis, same reaction] MYCN.
- HELLS acts on [catalysis] AXIN1, CCND1, EN1, EN2, MMP7, MYC, MYCL, PPARD, TBXT.
- HELLS inhibits (-) and is acted on by [activation, inhibition] MYF5, MYF6, MYOD1, MYOG, RARA, RXRA, TCF3.
- HELLS is acted on by [activation] SP1.
- HELLS is functionally linked, without direction, to [same complex, same reaction, shared input] EP300, SMAD4.
- HELLS is functionally linked, without direction, to [same complex, shared input] BCL9, CREBBP, CTNNB1, LEF1, PYGO1, PYGO2, SMAD1.
- HELLS is functionally linked, without direction, to [same reaction] KLF16, SMAD3.